Ortholog: insulin-like growth factor 2
KEGG ortholog K13769
Symbol: IGF2

Pathways
* MAPK signaling pathway (map04010)
* Ras signaling pathway (map04014)
* Hormone signaling (map04081)
* PI3K-Akt signaling pathway (map04151)
* map04900 (map04900)
* Pathways in cancer (map05200)
* Proteoglycans in cancer (map05205)
* Hepatocellular carcinoma (map05225)

Diseases
* Adrenal carcinoma (H00033)
* Hepatocellular carcinoma (H00048)
* Russell-Silver syndrome (H00711)
* Beckwith-Wiedemann syndrome (H00713)

Functional classification
* KEGG Orthology (KO) > Brite Hierarchies > Protein families: signaling and cellular processes > Cytokines and neuropeptides
* KEGG Orthology (KO) > Brite Hierarchies > Protein families: signaling and cellular processes > Glycosaminoglycan binding proteins
* Cytokines and neuropeptides > Cytokines > Growth factors (RTK binding)
* Glycosaminoglycan binding proteins > Heparan sulfate / Heparin > Growth factors/receptors

Genes in model organisms
* Homo sapiens (human): IGF2
* Mus musculus (house mouse): Igf2
* Rattus norvegicus (rat): Igf2
* Danio rerio (zebrafish): igf2a, igf2b

Cross-references
* GO: 0005159

References
* Bell GI et al. Sequence of a cDNA clone encoding human preproinsulin-like growth factor II. Nature 310:775-7 (1984) PMID:6382021
* Constancia M et al. Placental-specific IGF-II is a major modulator of placental and fetal growth. Nature 417:945-8 (2002) doi:10.1038/nature00819
* O'Dell SD and Day IN. Insulin-like growth factor II (IGF-II). Int J Biochem Cell Biol 30:767-71 (1998) PMID:9722981
